Pathway: fatty acid beta-oxidation
Organism: Acinetobacter baumannii (strain ACICU)

Class: Lipid metabolism

Member: 3-ketoacyl-CoA thiolase, gene fadA (ACICU_00321), UniProt B2I2J8, EC 2.3.1.16
  an acyl-CoA + acetyl-CoA = a 3-oxoacyl-CoA + CoA [RHEA:21564]
  Location: Cytoplasm
  Evidence for the pathway: by sequence model
Member: Fatty acid oxidation complex subunit alpha, gene fadB (ACICU_00322), UniProt B2I2J9, EC 4.2.1.17, 5.1.2.3, 5.3.3.8, 1.1.1.35
  a (3S)-3-hydroxyacyl-CoA + NAD(+) = a 3-oxoacyl-CoA + NADH + H(+) [RHEA:22432]
  a (3S)-3-hydroxyacyl-CoA = a (2E)-enoyl-CoA + H2O [RHEA:16105]
  a 4-saturated-(3S)-3-hydroxyacyl-CoA = a (3E)-enoyl-CoA + H2O [RHEA:20724]
  (3S)-3-hydroxybutanoyl-CoA = (3R)-3-hydroxybutanoyl-CoA [RHEA:21760]
  a (3Z)-enoyl-CoA = a 4-saturated (2E)-enoyl-CoA [RHEA:45900]
  a (3E)-enoyl-CoA = a 4-saturated (2E)-enoyl-CoA [RHEA:45228]
  Function: Involved in the aerobic and anaerobic degradation of long-chain fatty acids via beta-oxidation cycle. Catalyzes the formation of 3-oxoacyl-CoA from enoyl-CoA via L-3-hydroxyacyl-CoA. It can also use D-3-hydroxyacyl-CoA and cis-3-enoyl-CoA as substrate.
  Evidence for the pathway: by sequence model
